Pathway figure: Lipid laden macrophage accumulation in the p
Paper: Spatial transcriptomics reveals alterations in perivascular macrophage lipid metabolism in the onset of Wooden Breast myopathy in broiler chickens. Ziqing Wang, et al. Sci Rep. 2024;14(NA). PMC10859375, F5
Automatic matches of the figure's words to Homo sapiens gene names (unchecked): PLIN1, PLIN4, LPL, CD36, NPC2, FABP4, ACSL1, DGAT2, SCD

Caption: Proposed mechanism of lipid laden macrophage accumulation in the p. major muscle of broiler chickens. Cells are metabolically stimulated by oxidized low-density lipoproteins to activate PPARγ signaling pathway, which boosts lipid uptake and synthesis intracellularly to process excessive surrounding lipids. [oxLDL: oxidized low-density lipoproteins; FA: fatty acids; TAG: triacylglycerol; FC: free cholesterol; CE: cholesterol ester; CD36: CD36 molecule; NPC2: NPC intracellular cholesterol transporter 2; FABP4: Fatty Acid Binding Protein 4; PPARγ: peroxisome proliferator activated receptor gamma; PLIN1,4: Perilipin 1, 4; DGAT2: diacylglycerol O-acyltransferase 2; SCD: stearoyl-CoA desaturase; ACSL1: acyl-CoA synthetase long chain family member 1]
